# Plp2, proteolipid protein 2 (colonic epithelium-enriched) (Macaca mulatta)

Lipid-related gene in the LIPID MAPS Proteome Database (LMP013214). Gene ID 302562. UniProt Q6P742.

Synonyms: A4-LSB;
Alternate names: proteolipid protein 2; Proteolipid protein 2 (intestinal membrane A4 protein);
Map Location: Xq13
GO component: extracellular vesicular exosome (IEA); integral component of membrane (IEA); plasma membrane (IEA)
Domains: Marvel domain